Streptozocin (part 12 of 25)
Rattus norvegicus, Comparative Toxicogenomics Database, MeSH D013311

- [Streptozocin co-treated with Fructose] results in increased expression of and results in increased secretion of TNF protein (PMID 30551545)
- [Streptozocin co-treated with Fructose] results in increased expression of TNF protein (PMID 34656705)
- [Streptozocin co-treated with Niacinamide] results in increased expression of TNF protein (PMID 21439372, 31081965)
- [Streptozocin co-treated with Sodium Glutamate] results in increased expression of TNF protein (PMID 38084638)
- Streptozocin promotes the reaction [[Oxygen deficiency co-treated with Blood Glucose deficiency] results in increased expression of TNF mRNA] (PMID 30611788)
- Streptozocin promotes the reaction [[Oxygen deficiency co-treated with Blood Glucose deficiency] results in increased expression of TNF protein] (PMID 30611788)
- Streptozocin results in increased expression of and results in increased secretion of TNF protein (PMID 12123627)
- sulbutiamine inhibits the reaction [Streptozocin results in increased expression of TNF protein] (PMID 37224990)
- [Telmisartan co-treated with Aspirin] inhibits the reaction [Streptozocin results in increased expression of TNF protein] (PMID 20223228)
- Thioctic Acid inhibits the reaction [Streptozocin results in increased expression of TNF protein] (PMID 15309289)
- Tropisetron inhibits the reaction [Streptozocin results in increased expression of TNF protein] (PMID 36504472)
- [Vanadium co-treated with Selenium co-treated with Vitamin E co-treated with Chromium] inhibits the reaction [Streptozocin results in increased expression of TNF protein] (PMID 15862027)
- Wortmannin inhibits the reaction [Phycocyanin inhibits the reaction [Streptozocin results in increased expression of TNF protein]] (PMID 32805344)
- Zinc Compounds inhibits the reaction [[Streptozocin co-treated with Dietary Fats] results in increased expression of TNF protein] (PMID 24854284)
- Zinc inhibits the reaction [Streptozocin results in increased expression of TNF mRNA] (PMID 31009641)
- [Streptozocin co-treated with Dietary Fats] results in increased expression of TNFAIP1 mRNA (PMID 20665664)
- 4-phenylbutyric acid inhibits the reaction [Streptozocin results in increased expression of TP53 protein] (PMID 30980806)
- dapagliflozin inhibits the reaction [[Dietary Fats co-treated with Streptozocin] results in increased expression of TP53 protein] (PMID 34391751)
- [Dietary Fats co-treated with Streptozocin] results in increased expression of TP53 protein (PMID 34391751)
- Glyburide inhibits the reaction [Streptozocin results in increased expression of TP53 mRNA] (PMID 30817903)
- Glyburide inhibits the reaction [Streptozocin results in increased expression of TP53 protein] (PMID 33387473)
- isoquercitrin inhibits the reaction [Streptozocin results in increased expression of TP53 mRNA] (PMID 30817903)
- Resveratrol inhibits the reaction [Streptozocin results in increased expression of TP53 protein] (PMID 23792339)
- Tropisetron inhibits the reaction [Streptozocin results in increased expression of TP53 protein] (PMID 33387473)
- Glyburide inhibits the reaction [Streptozocin results in increased expression of TRAF6 protein] (PMID 36504472)
- Tropisetron inhibits the reaction [Streptozocin results in increased expression of TRAF6 protein] (PMID 36504472)
- TRPV4 protein results in increased susceptibility to Streptozocin (PMID 18234883)
- [Resveratrol co-treated with Streptozocin] results in increased expression of TSPAN8 mRNA (PMID 25905778)
- [Resveratrol co-treated with Streptozocin] results in increased expression of TSPO mRNA (PMID 25905778)
- Trientine inhibits the reaction [Streptozocin results in decreased expression of TTR protein] (PMID 19634143)
- Allopurinol inhibits the reaction [Streptozocin results in increased expression of TXNIP mRNA] (PMID 23647015)
- Allopurinol inhibits the reaction [Streptozocin results in increased expression of TXNIP protein] (PMID 23647015)
- Quercetin inhibits the reaction [Streptozocin results in increased expression of TXNIP mRNA] (PMID 23647015)
- Quercetin inhibits the reaction [Streptozocin results in increased expression of TXNIP protein] (PMID 23647015)
- [Resveratrol co-treated with Streptozocin] results in increased expression of TYROBP mRNA (PMID 25905778)
- 4-phenylbutyric acid inhibits the reaction [Streptozocin results in increased expression of UBA1 protein] (PMID 30980806)
- 4-phenylbutyric acid inhibits the reaction [Streptozocin results in increased expression of UCHL1 protein] (PMID 30980806)
- 4-phenylbutyric acid inhibits the reaction [Streptozocin results in increased expression of UCHL5 protein] (PMID 30980806)
- Trientine inhibits the reaction [Streptozocin results in increased expression of UQCRC1 protein] (PMID 19634143, 21136691)
- esculetin inhibits the reaction [[Streptozocin co-treated with Dietary Fats] results in increased expression of USP16 mRNA] (PMID 28946194)
- [Streptozocin co-treated with Dietary Fats] results in increased expression of USP16 mRNA (PMID 28946194)
- esculetin inhibits the reaction [[Streptozocin co-treated with Dietary Fats] results in increased expression of USP22 mRNA] (PMID 28946194)
- [Streptozocin co-treated with Dietary Fats] results in increased expression of USP22 mRNA (PMID 28946194)
- baicalin inhibits the reaction [Streptozocin results in increased expression of USP27X protein] (PMID 34414639)
- Resveratrol inhibits the reaction [[Streptozocin co-treated with Niacinamide] results in decreased expression of VAMP2 mRNA] (PMID 25999625)
- [Streptozocin co-treated with Niacinamide] results in decreased expression of VAMP2 mRNA (PMID 25999625)
- Atorvastatin inhibits the reaction [Streptozocin results in increased expression of VCAM1 mRNA] (PMID 17589825)
- Atorvastatin inhibits the reaction [Streptozocin results in increased expression of VCAM1 protein] (PMID 17589825)
- Bezafibrate inhibits the reaction [Streptozocin results in increased expression of VCAM1 mRNA] (PMID 16979161)
- candesartan inhibits the reaction [Streptozocin results in increased expression of VCAM1 protein] (PMID 16139267)
- esculetin inhibits the reaction [[Streptozocin co-treated with Dietary Fats] results in increased expression of VCAM1 mRNA] (PMID 28946194)
- Pioglitazone inhibits the reaction [Streptozocin results in increased expression of VCAM1 mRNA] (PMID 16979161)
- procyanidin B2 inhibits the reaction [Streptozocin results in increased expression of VCAM1 mRNA] (PMID 25199697)
- [Streptozocin co-treated with Dietary Fats] results in increased expression of VCAM1 mRNA (PMID 28946194)
- 4-phenylbutyric acid inhibits the reaction [Streptozocin results in increased expression of VCP protein] (PMID 30980806)
- Trientine inhibits the reaction [Streptozocin results in increased expression of VDAC1 protein] (PMID 19634143)
- Trientine inhibits the reaction [Streptozocin results in increased expression of VDAC2 protein] (PMID 19634143)
- Calcitriol inhibits the reaction [Streptozocin results in decreased expression of VDR mRNA] (PMID 29953732)
- Calcitriol inhibits the reaction [Streptozocin results in decreased expression of VDR protein] (PMID 29953732)
- benazepril inhibits the reaction [Streptozocin results in increased expression of VEGFA protein] (PMID 20844835)
- cloricromen inhibits the reaction [Streptozocin results in increased expression of VEGFA protein] (PMID 19279317)
- Curcumin inhibits the reaction [Streptozocin results in increased expression of VEGFA mRNA] (PMID 17662242)
- Curcumin inhibits the reaction [Streptozocin results in increased expression of VEGFA protein] (PMID 17662242)
- manumycin inhibits the reaction [Streptozocin results in increased expression of VEGFA protein] (PMID 18569938)
- Melatonin inhibits the reaction [Streptozocin results in increased expression of VEGFA protein] (PMID 32554039)
- myricetin inhibits the reaction [[Streptozocin co-treated with Cadmium] results in increased expression of VEGFA protein] (PMID 25240712)
- PD 123319 inhibits the reaction [Streptozocin results in increased expression of VEGFA mRNA] (PMID 14718351)
- PD 123319 inhibits the reaction [Streptozocin results in increased expression of VEGFA protein] (PMID 14718351)
- procyanidin B2 inhibits the reaction [Streptozocin results in increased expression of VEGFA protein] (PMID 25199697)
- Resveratrol inhibits the reaction [Streptozocin results in increased expression of VEGFA mRNA] (PMID 22191573)
- Simvastatin inhibits the reaction [Streptozocin results in increased expression of VEGFA mRNA] (PMID 20821229)
- Simvastatin inhibits the reaction [Streptozocin results in increased expression of VEGFA protein] (PMID 18569938, 20821229)
- [Streptozocin co-treated with Cadmium] results in increased expression of VEGFA protein (PMID 25240712)
- Taurine inhibits the reaction [Streptozocin results in decreased expression of VEGFA mRNA] (PMID 11596663)
- Thioctic Acid inhibits the reaction [Streptozocin results in decreased expression of VEGFA mRNA] (PMID 11596663)
- turmeric extract inhibits the reaction [Streptozocin results in increased expression of VEGFA mRNA] (PMID 17662242)
- turmeric extract inhibits the reaction [Streptozocin results in increased expression of VEGFA protein] (PMID 17662242)
- Valsartan inhibits the reaction [Streptozocin results in increased expression of VEGFA mRNA] (PMID 14718351)
- Valsartan inhibits the reaction [Streptozocin results in increased expression of VEGFA protein] (PMID 14718351)
- baicalin inhibits the reaction [Streptozocin results in decreased expression of VEGFC mRNA] (PMID 34414639)
- Carvedilol inhibits the reaction [Streptozocin results in increased expression of VIM protein] (PMID 12140129)
- dapagliflozin inhibits the reaction [[Streptozocin co-treated with Fructose] results in increased expression of VNN1 mRNA] (PMID 30551545)
- Metformin inhibits the reaction [[Streptozocin co-treated with Fructose] results in increased expression of VNN1 mRNA] (PMID 30551545)
- [Streptozocin co-treated with Fructose] results in increased expression of VNN1 mRNA (PMID 30551545)
- Bilirubin inhibits the reaction [[Streptozocin co-treated with Dietary Fats] results in decreased expression of XBP1 mRNA alternative form] (PMID 37054934)
- moutan cortex inhibits the reaction [Streptozocin results in increased expression of and results in increased secretion of XBP1 protein alternative form] (PMID 27664441)
- [Streptozocin co-treated with Dietary Fats] results in decreased expression of XBP1 mRNA alternative form (PMID 37054934)
- Streptozocin results in increased expression of and results in increased secretion of XBP1 protein alternative form (PMID 27664441)
- Allopurinol inhibits the reaction [Streptozocin affects the activity of XDH protein] (PMID 23647015)
- Allopurinol inhibits the reaction [[Streptozocin affects the activity of XDH protein] which results in increased chemical synthesis of Hydrogen Peroxide] (PMID 23647015)
- Chlorpyrifos promotes the reaction [Streptozocin results in increased expression of XDH mRNA] (PMID 31400774)
- [Propolis co-treated with Chlorpyrifos co-treated with Streptozocin] results in increased activity of XDH protein modified form (PMID 31400774)
- [Propolis co-treated with Chlorpyrifos co-treated with Streptozocin] results in increased expression of XDH mRNA (PMID 31400774)
- Propolis inhibits the reaction [[Streptozocin co-treated with Chlorpyrifos] results in increased activity of XDH protein modified form] (PMID 31400774)
- Propolis inhibits the reaction [[Streptozocin co-treated with Chlorpyrifos] results in increased expression of XDH mRNA] (PMID 31400774)
- Propolis inhibits the reaction [Streptozocin results in increased activity of XDH protein modified form] (PMID 31400774)
- Propolis inhibits the reaction [Streptozocin results in increased expression of XDH mRNA] (PMID 31400774)
- Quercetin inhibits the reaction [Streptozocin affects the activity of XDH protein] (PMID 23647015)
- Quercetin inhibits the reaction [[Streptozocin affects the activity of XDH protein] which results in increased chemical synthesis of Hydrogen Peroxide] (PMID 23647015)
- [Streptozocin affects the activity of XDH protein] which results in increased chemical synthesis of Hydrogen Peroxide (PMID 23647015)
- [Streptozocin co-treated with Chlorpyrifos] inhibits the reaction [Propolis results in decreased activity of XDH protein modified form] (PMID 31400774)
- [Streptozocin co-treated with Chlorpyrifos] inhibits the reaction [Propolis results in decreased expression of XDH mRNA] (PMID 31400774)
- [Streptozocin co-treated with Chlorpyrifos] results in increased activity of XDH protein modified form (PMID 31400774)
- [Streptozocin co-treated with Chlorpyrifos] results in increased expression of XDH mRNA (PMID 31400774)
- Streptozocin inhibits the reaction [Propolis results in decreased activity of XDH protein modified form] (PMID 31400774)
- Streptozocin inhibits the reaction [Propolis results in decreased expression of XDH mRNA] (PMID 31400774)
- Streptozocin promotes the reaction [Chlorpyrifos results in increased activity of XDH protein modified form] (PMID 31400774)
- Streptozocin promotes the reaction [Chlorpyrifos results in increased expression of XDH mRNA] (PMID 31400774)
- [Resveratrol co-treated with Streptozocin] results in decreased expression of ZDHHC23 mRNA (PMID 25905778)

Effects on cell and tissue processes:
- [[Fructose co-treated with Streptozocin] results in increased negative regulation of phosphatase activity] which results in decreased 5'-nucleotidase activity, in Testis (PMID 33823243)
- Metformin inhibits the reaction [[[Fructose co-treated with Streptozocin] results in increased negative regulation of phosphatase activity] which results in decreased 5'-nucleotidase activity], in Testis (PMID 33823243)
- vanillin inhibits the reaction [[[Fructose co-treated with Streptozocin] results in increased negative regulation of phosphatase activity] which results in decreased 5'-nucleotidase activity], in Testis (PMID 33823243)
- cobaltiprotoporphyrin inhibits the reaction [Streptozocin results in increased acetyl-CoA biosynthetic process], in Heart (PMID 22675305)
- Streptozocin results in increased acetyl-CoA biosynthetic process, in Heart (PMID 22675305)
- Flavonoids inhibits the reaction [Streptozocin results in decreased acid phosphatase activity], in Testis (PMID 31696645)
- Streptozocin results in decreased acid phosphatase activity, in Testis (PMID 31696645)
- Streptozocin results in decreased aconitate hydratase activity, in Hippocampus, Mitochondria (PMID 22940631)
- 1,3-dimethoxy-5-methyl-2-(3-methyl-6-(1-methylethenyl)-2-cyclohexen-1-yl)benzene inhibits the reaction [4-(3-3,4-p-menthadien-(1,8)-yl)olivetol inhibits the reaction [Streptozocin results in decreased activation of protein kinase B activity]], in Myocardium (PMID 29274332)
- 4-(3-3,4-p-menthadien-(1,8)-yl)olivetol inhibits the reaction [Streptozocin results in decreased activation of protein kinase B activity], in Myocardium (PMID 29274332)
- Anthocyanins inhibits the reaction [Streptozocin results in decreased activation of protein kinase B activity], in Myocytes, Cardiac (PMID 28856781)
- Phosphocreatine inhibits the reaction [Streptozocin results in decreased activation of protein kinase B activity], in Pancreas (PMID 34455488)
- Streptozocin results in decreased activation of protein kinase B activity, in Myocytes, Cardiac (PMID 28856781)
- Streptozocin results in decreased activation of protein kinase B activity, in Myocardium (PMID 29274332)
- Streptozocin results in decreased activation of protein kinase B activity, in Pancreas (PMID 34455488)
- INS1 protein inhibits the reaction [Streptozocin results in decreased adult locomotory behavior] (PMID 34352274)
- Streptozocin results in decreased adult locomotory behavior (PMID 34352274)
- geraniol inhibits the reaction [Streptozocin results in decreased aerobic electron transport chain], in Cerebellum, Mitochondria (PMID 24752916)
- [Streptozocin co-treated with geraniol] results in increased aerobic electron transport chain, in Corpus Striatum, Mitochondria (PMID 24752916)
- Streptozocin results in decreased aerobic electron transport chain, in Cerebellum, Mitochondria (PMID 24752916)
- Streptozocin results in decreased aerobic electron transport chain, in Hippocampus, Mitochondria (PMID 24752916)
- Losartan inhibits the reaction [Streptozocin results in increased alditol:NADP+ 1-oxidoreductase activity], in Lens, Crystalline (PMID 30958922)
- Metformin inhibits the reaction [Streptozocin results in increased alditol:NADP+ 1-oxidoreductase activity], in Lens, Crystalline (PMID 30958922)
- Streptozocin results in increased alditol:NADP+ 1-oxidoreductase activity, in Lens, Crystalline (PMID 30958922)
- [Dietary Fats co-treated with Streptozocin] results in increased alkaline phosphatase activity, in Serum (PMID 29614383, 36169646)
- Ficusin inhibits the reaction [[Streptozocin co-treated with Dietary Fats] results in increased alkaline phosphatase activity], in Liver (PMID 27350165)
- Glyburide inhibits the reaction [Streptozocin results in increased alkaline phosphatase activity], in Serum (PMID 28757134)
- Metformin inhibits the reaction [[Dietary Fats co-treated with Streptozocin] results in increased alkaline phosphatase activity], in Serum (PMID 29614383)
- nerolidol inhibits the reaction [[Dietary Fats co-treated with Streptozocin] results in increased alkaline phosphatase activity], in Serum (PMID 36169646)
- [Phytic Acid co-treated with Inositol] inhibits the reaction [Streptozocin results in increased alkaline phosphatase activity], in Serum (PMID 28757134)
- Pioglitazone inhibits the reaction [[Streptozocin co-treated with Dietary Fats] results in increased alkaline phosphatase activity], in Liver (PMID 27350165)
- Plant Extracts inhibits the reaction [[Dietary Fats co-treated with Streptozocin] results in increased alkaline phosphatase activity], in Serum (PMID 29614383)
- sodium arsenate promotes the reaction [Streptozocin results in increased alkaline phosphatase activity], in Serum (PMID 30144451)
- [Streptozocin co-treated with Dietary Fats] results in increased alkaline phosphatase activity, in Liver (PMID 27350165)
- [Streptozocin co-treated with Dietary Fats] results in increased alkaline phosphatase activity, in Serum (PMID 37054934)
- Streptozocin results in increased alkaline phosphatase activity, in Serum (PMID 28757134, 30144451)
- Streptozocin results in increased alkaline phosphatase activity, in Intestine, Small (PMID 31009641)
- Zinc inhibits the reaction [Streptozocin results in increased alkaline phosphatase activity], in Intestine, Small (PMID 31009641)
- Linseed Oil inhibits the reaction [[Streptozocin affects amino acid metabolic process] which results in decreased abundance of pentosidine], in Serum (PMID 25669659)
- Streptozocin affects amino acid metabolic process, in Serum (PMID 25669659)
- [Streptozocin affects amino acid metabolic process] which results in decreased abundance of pentosidine, in Serum (PMID 25669659)
- Streptozocin results in decreased aminopeptidase activity, in Intestine, Small (PMID 31009641)
- Zinc inhibits the reaction [Streptozocin results in decreased aminopeptidase activity], in Intestine, Small (PMID 31009641)
- [[Fructose co-treated with Streptozocin] results in increased positive regulation of hydrolase activity] which results in increased amylase activity, in Testis (PMID 33823243)
- Metformin inhibits the reaction [[[Fructose co-treated with Streptozocin] results in increased positive regulation of hydrolase activity] which results in increased amylase activity], in Testis (PMID 33823243)
- vanillin inhibits the reaction [[[Fructose co-treated with Streptozocin] results in increased positive regulation of hydrolase activity] which results in increased amylase activity], in Testis (PMID 33823243)
- dapagliflozin affects the reaction [Streptozocin results in increased apoptotic chromosome condensation], in Kidney Tubules (PMID 37352119)
- ferulic acid analog inhibits the reaction [Streptozocin affects apoptotic chromosome condensation], in CA1 Region, Hippocampal (PMID 31029786)
- hesperetin inhibits the reaction [[Streptozocin co-treated with Dietary Fats] affects apoptotic chromosome condensation], in Kidney (PMID 34922902)
- Metformin inhibits the reaction [Streptozocin results in increased apoptotic chromosome condensation], in Cerebral Cortex, Purkinje Cells (PMID 35414346)
- morin inhibits the reaction [Streptozocin results in increased apoptotic chromosome condensation], in Cerebral Cortex, Purkinje Cells (PMID 35414346)
- Plant Extracts inhibits the reaction [[Streptozocin co-treated with Dietary Fats] affects apoptotic chromosome condensation], in Kidney (PMID 34922902)
- Quercetin inhibits the reaction [[Streptozocin co-treated with Dietary Fats] affects apoptotic chromosome condensation], in Kidney (PMID 34922902)
- [Streptozocin co-treated with Dietary Fats] affects apoptotic chromosome condensation, in Kidney (PMID 34922902)
- Streptozocin results in increased apoptotic chromosome condensation, in CA1 Region, Hippocampal, Neurons (PMID 31029786)
- Streptozocin results in increased apoptotic chromosome condensation, in Cerebral Cortex, Purkinje Cells (PMID 35414346)
- Streptozocin results in increased apoptotic chromosome condensation, in Kidney Tubules (PMID 37352119)
- Streptozocin results in increased apoptotic chromosome condensation, in Pancreas, Islets of Langerhans (PMID 38084638)
- 4-phenylbutyric acid inhibits the reaction [Streptozocin results in increased apoptotic process], in Muscle, Skeletal (PMID 30980806)
- Acetylcysteine inhibits the reaction [Streptozocin results in increased apoptotic process], in Sciatic Nerve (PMID 19840221)
- Bilirubin inhibits the reaction [Streptozocin results in increased apoptotic process], in Insulin-Secreting Cells, Cell Line, Tumor (PMID 21139377)
- bisphenol A promotes the reaction [Streptozocin results in increased apoptotic process], in Epididymis, Spermatozoa (PMID 35187753)
- Butyric Acid inhibits the reaction [Streptozocin results in increased apoptotic process], in Insulin-Secreting Cells (PMID 24530320)
- Curcumin inhibits the reaction [Streptozocin results in increased apoptotic process], in Pancreas (PMID 25541178)
- Curcumin inhibits the reaction [Streptozocin results in increased apoptotic process], in Pancreas, Cells, Cultured (PMID 25541178)
- deuterohemin-alanyl-histidyl-threonyl-valyl-glutamyl-lysine inhibits the reaction [Streptozocin results in increased apoptotic process], in Pancreas (PMID 24946264)
- Diazoxide inhibits the reaction [Streptozocin results in increased apoptotic process], in Pancreas, Islets of Langerhans (PMID 20650802)
- Eugenol inhibits the reaction [Streptozocin results in increased apoptotic process], in Spermatozoa (PMID 38047382)
- Eugenol inhibits the reaction [Streptozocin results in increased apoptotic process], in Testis (PMID 38047382)
- Flutamide inhibits the reaction [Testosterone inhibits the reaction [Streptozocin results in increased apoptotic process]], in Insulin-Secreting Cells (PMID 16293769)
- fullerene C60 inhibits the reaction [Streptozocin results in increased apoptotic process] (PMID 21163323)
- INS1 protein inhibits the reaction [Streptozocin results in increased apoptotic process], in Skin (PMID 24880026)
- Isradipine inhibits the reaction [Streptozocin results in increased apoptotic process], in Thymus Gland (PMID 15964614)
- Losartan inhibits the reaction [Streptozocin results in increased apoptotic process], in Kidney (PMID 15056984)
- Melatonin inhibits the reaction [Streptozocin results in increased apoptotic process], in Retina (PMID 32554039)
- Metformin inhibits the reaction [Streptozocin results in increased apoptotic process], in Pancreas (PMID 24946264)
- [Ozone co-treated with Insulin] inhibits the reaction [Streptozocin results in increased apoptotic process], in Kidney (PMID 26614261)
- palmidrol analog inhibits the reaction [[Streptozocin co-treated with iomeprol] results in increased apoptotic process], in Kidney (PMID 26474837)
- PD 123319 inhibits the reaction [Streptozocin results in increased apoptotic process], in Kidney (PMID 15056984)
- Resveratrol inhibits the reaction [[Streptozocin co-treated with Niacinamide] results in increased apoptotic process], in Heart (PMID 23677724)
- Resveratrol inhibits the reaction [[Streptozocin co-treated with Niacinamide] results in increased apoptotic process], in Retina (PMID 23406761)
- Resveratrol inhibits the reaction [Streptozocin results in increased apoptotic process], in Brain (PMID 25191525)
- Rosiglitazone inhibits the reaction [Streptozocin results in increased apoptotic process], in Insulin-Secreting Cells (PMID 19626998)
- Rosiglitazone inhibits the reaction [Streptozocin results in increased apoptotic process], in Retinal Neurons (PMID 21599458)
- [Streptozocin co-treated with iomeprol] results in increased apoptotic process, in Kidney (PMID 26474837)
- [Streptozocin co-treated with Niacinamide] results in increased apoptotic process, in Heart (PMID 23677724)
- [Streptozocin co-treated with Niacinamide] results in increased apoptotic process, in Retina (PMID 23406761)
- Streptozocin results in increased apoptotic process (PMID 21163323)
- Streptozocin results in increased apoptotic process, in Pancreas, Islets of Langerhans (PMID 20650802)
- Streptozocin results in increased apoptotic process, in Insulin-Secreting Cells (PMID 16293769, 19626998, 21139377)
- Streptozocin results in increased apoptotic process, in Retinal Neurons (PMID 21599458)
- Streptozocin results in increased apoptotic process, in Kidney Tubules (PMID 9879822)
- Streptozocin results in increased apoptotic process, in Brain (PMID 12540624, 25191525)
- Streptozocin results in increased apoptotic process, in Insulin-Secreting Cells, Cell Line, Tumor (PMID 21139377)
- Streptozocin results in increased apoptotic process, in Thymus Gland (PMID 15964614)
- Streptozocin results in increased apoptotic process, in Kidney (PMID 15056984, 26614261, 30847815)
- Streptozocin results in increased apoptotic process, in Sciatic Nerve (PMID 19840221)
- Streptozocin results in increased apoptotic process, in Pancreas (PMID 24946264, 25541178)
- Streptozocin results in increased apoptotic process, in Skin (PMID 24880026)
- Streptozocin results in increased apoptotic process, in Testis (PMID 32233808, 38047382)
- Streptozocin results in increased apoptotic process, in Pancreas, Cells, Cultured (PMID 25541178)
- Streptozocin results in increased apoptotic process, in Myocytes, Cardiac (PMID 24810525)
- Streptozocin results in increased apoptotic process, in Muscle, Skeletal (PMID 30980806)
- Streptozocin results in increased apoptotic process, in Retina (PMID 32554039)
- Streptozocin results in increased apoptotic process, in Epididymis, Spermatozoa (PMID 35187753)
- Streptozocin results in increased apoptotic process, in Cerebral Cortex, Neurons (PMID 38049026)
- Streptozocin results in increased apoptotic process, in Spermatozoa (PMID 38047382)
- Testosterone inhibits the reaction [Streptozocin results in increased apoptotic process], in Insulin-Secreting Cells (PMID 16293769)
- Vitamin B 12 inhibits the reaction [Streptozocin results in increased apoptotic process], in Cerebral Cortex, Neurons (PMID 38049026)
- [Zinc co-treated with Selenium] inhibits the reaction [Streptozocin results in increased apoptotic process], in Testis (PMID 32233808)
- Streptozocin results in increased arginase activity, in Liver (PMID 32864810)
- [Zinc Sulfate results in increased abundance of Zinc] inhibits the reaction [Streptozocin results in increased arginase activity], in Liver (PMID 32864810)
- Ibuprofen inhibits the reaction [Streptozocin results in increased astrocyte activation], in Cerebral Cortex (PMID 24333387)
- Memantine inhibits the reaction [Streptozocin results in increased astrocyte activation], in Cerebral Cortex (PMID 24333387)
- Metformin inhibits the reaction [[Streptozocin co-treated with Dietary Fats] results in increased astrocyte activation], in Paraventricular Hypothalamic Nucleus (PMID 35085591)
- Metformin inhibits the reaction [[Streptozocin co-treated with Dietary Fats] results in increased astrocyte activation], in Arcuate Nucleus of Hypothalamus (PMID 35085591)
- [Streptozocin co-treated with Dietary Fats] results in increased astrocyte activation, in Arcuate Nucleus of Hypothalamus (PMID 35085591)
- [Streptozocin co-treated with Dietary Fats] results in increased astrocyte activation, in Paraventricular Hypothalamic Nucleus (PMID 35085591)
- Streptozocin results in increased astrocyte activation, in Cerebral Cortex (PMID 24333387)
- Plant Extracts inhibits the reaction [Streptozocin results in decreased ATP biosynthetic process], in Pancreas, Cell Line, Mitochondria (PMID 21799698)
- Streptozocin results in decreased ATP biosynthetic process, in Hippocampus, Mitochondria (PMID 22940631)
- Streptozocin results in decreased ATP biosynthetic process, in Pancreas, Cell Line, Mitochondria (PMID 21799698)
- Streptozocin results in increased ATP-dependent activity, in Kidney (PMID 34039237)
- ferulic acid analog inhibits the reaction [Streptozocin results in decreased ATP hydrolysis activity], in Hippocampus, Mitochondria (PMID 31029786)
- Losartan inhibits the reaction [Streptozocin results in decreased ATP hydrolysis activity], in Lens, Crystalline (PMID 30958922)
- Metformin inhibits the reaction [Streptozocin results in decreased ATP hydrolysis activity], in Lens, Crystalline (PMID 30958922)
- Streptozocin results in decreased ATP hydrolysis activity, in Lens, Crystalline (PMID 30958922)
- Streptozocin results in decreased ATP hydrolysis activity, in Hippocampus, Mitochondria (PMID 31029786)
